Increase, Body volume of female adults
Key event 2048, AOP-Wiki

Level of organisation: Individual
Upstream events: Delay, Ovarian maturation
Downstream events: Increase, developmental abnormalities

Part of:
- Alcohol dehydrogenase leading to reproductive dysfunction (AOP 465, as key event)